MNXR177075: RXN-8110.c

Reaction: methanofuran biosynththesis intermediate MF2 = methanofuran biosynththesis intermediate MF3 + H2O
Mass and charge balanced.
Compounds:
- methanofuran biosynththesis intermediate MF2 (MNXM531793; seedM:cpd24809), C6H8O9P, charge -3, SMILES O=C([O-])C(=O)CC(O)(CO)COP(=O)([O-])[O-]
- methanofuran biosynththesis intermediate MF3 (MNXM531794; seedM:cpd24810), C6H6O8P, charge -3, SMILES O=C([O-])C(=O)/C=C(\CO)COP(=O)([O-])[O-]
- H2O (WATER; mnx:WATER), H2O, charge 0, SMILES [H]O[H]

The same reaction in each source database:
- ModelSEED rxn24620 (RXN-8110.c): methanofuran biosynththesis intermediate MF2 = H2O + methanofuran biosynththesis intermediate MF3
